H2BC7 (histone cluster 1, H2bf)
Signalling relations curated in SPIKE. Organism: Homo sapiens.

Member of: H2B (family)
Interacts with: TAF1 (IP) [PMID 16713569]